Curated chemical-gene interactions, Comparative Toxicogenomics Database
Organism: Rattus norvegicus

The compound results in increased expression of mRNA:
- Mgp (PMID 17270170)

Compound: Etidronic Acid (MeSH D012968)
